A drug group

## Class
- Anti-inflammatory
- DG01504  Nonsteroidal anti-inflammatory drug (NSAID)
- DG01922  Selective COX2 inhibitor

Name of this drug group: Anti-inflammatory drug, coxibs
KEGG drug group DG01907

## Members
- D00567  Celecoxib (JP19/USP/INN)  <JP/US>
- D00568  Rofecoxib (JAN/USAN/INN)
- D02709  Valdecoxib (USAN/INN)
- Parecoxib
- D03716  Parecoxib (USAN/INN)
- D03717  Parecoxib sodium (USAN)
- D03710  Etoricoxib (USAN/INN)
- D03714  Lumiracoxib (USAN/INN)
- D10656  Polmacoxib (USAN/INN)
- D01974  Tilmacoxib (JAN/USAN/INN)
- D03689  Deracoxib (USAN)
- D03712  Firocoxib (USAN/INN)
- D04863  Mavacoxib (USAN)
- D08657  Apricoxib (USAN/INN)
